Receptor: LGR4
Organism: Homo sapiens
Protein name: Leucine-rich repeat-containing G protein-coupled receptor 4

Ligands in cell-cell communication lists:
- RSPO1 (R-spondin-1): listed by Baccin 2019 (via LIANA), CellPhoneDB (via LIANA), CellPhoneDB v5, CellTalkDB, Cellinker (via LIANA), ConnectomeDB2025, EMBRACE (via LIANA), Guide to Pharmacology (via LIANA), ICELLNET v2, LIANA consensus, LRdb, NicheNet v1, NicheNet v2, OmniPath ligrecextra, Ramilowski 2015, connectomeDB2020, iTALK; Signaling by R-spondin; ligand-receptor; Wnt pathway; secreted ligand; literature supported; stimulation; PMID 21693646, 21727895, 24050775, 24225776, 29752411, 23756652, 25504990, 24165923, 24349440
- RSPO2 (R-spondin-2): listed by Baccin 2019 (via LIANA), CellPhoneDB (via LIANA), CellPhoneDB v5, CellTalkDB, Cellinker (via LIANA), ConnectomeDB2025, EMBRACE (via LIANA), Guide to Pharmacology (via LIANA), ICELLNET v2, LIANA consensus, LRdb, NicheNet v1, NicheNet v2, OmniPath ligrecextra, Ramilowski 2015, connectomeDB2020, iTALK; Signaling by R-spondin; ligand-receptor; Wnt pathway; secreted ligand; literature supported; stimulation; PMID 24532711, 21693646, 21727895, 29769720, 29752411, 24050775, 25504990
- RSPO3 (R-spondin-3): listed by Baccin 2019 (via LIANA), CellPhoneDB (via LIANA), CellPhoneDB v5, CellTalkDB, Cellinker (via LIANA), ConnectomeDB2025, EMBRACE (via LIANA), Guide to Pharmacology (via LIANA), ICELLNET v2, LIANA consensus, LRdb, NicheNet v1, NicheNet v2, OmniPath ligrecextra, Ramilowski 2015, connectomeDB2020, iTALK; Signaling by R-spondin; ligand-receptor; Wnt pathway; secreted ligand; literature supported; stimulation; PMID 24532711, 21693646, 21909076, 21727895, 24050775, 29752411, 25504990, 29405118, 29769720
- RSPO4 (R-spondin-4): listed by Baccin 2019 (via LIANA), CellPhoneDB (via LIANA), CellPhoneDB v5, CellTalkDB, Cellinker (via LIANA), ConnectomeDB2025, Guide to Pharmacology (via LIANA), ICELLNET v2, LRdb, NicheNet v1, NicheNet v2, OmniPath ligrecextra, Ramilowski 2015, connectomeDB2020, iTALK; Signaling by R-spondin; ligand-receptor; Wnt pathway; secreted ligand; literature supported; stimulation; PMID 24532711, 21693646, 21727895, 29752411, 24050775, 25504990
- NDP (Norrin): listed by Baccin 2019 (via LIANA), CellTalkDB, Cellinker (via LIANA), ConnectomeDB2025, EMBRACE (via LIANA), HPMR (via LIANA), LIANA consensus, LRdb, NicheNet v1, NicheNet v2, OmniPath ligrecextra, Ramilowski 2015, connectomeDB2020, iTALK; secreted ligand; inferred from the human pair; literature supported; PMID 23444378
- NRG1 (Pro-neuregulin-1, membrane-bound isoform): listed by CellPhoneDB (via LIANA), CellTalkDB, LIANA consensus; PMID 32103204
- TNFSF11 (Tumor necrosis factor ligand superfamily member 11): listed by CellTalkDB, ConnectomeDB2025, LIANA consensus; PMID 27064449
- 24-Epibrassinolide: listed by MetaLinksDB; metabolite binding; score 360
- ADP: listed by MetaLinksDB; metabolite binding; score 360
- Adenosine triphosphate: listed by MetaLinksDB; metabolite binding; score 413
- CALR (Calreticulin): listed by NicheNet v1; predicted
- DSCAM (Cell adhesion molecule DSCAM): listed by NicheNet v1; predicted
- Glycerol: listed by MetaLinksDB; metabolite binding; score 224
- L-Fucose: listed by MetaLinksDB; metabolite binding; score 345
- NID2 (Nidogen-2): listed by ConnectomeDB2025; PMID 36354004
- PG(16:0/18:0): listed by MetaLinksDB; metabolite binding; score 370
- Polyethylene glycol: listed by MetaLinksDB; metabolite binding; score 413
- Sodium: listed by MetaLinksDB; metabolite binding; score 286